OptFlux repository model iJW145: Methane metabolism
Organism: Mycoplasmoides pneumoniae M129
2 reactions and 2 genes.
The model file names no subsystems; reactions are grouped by the subsystem or pathway that their identifiers have in BiGG, VMH, KEGG or MetaCyc, so a group may be only a fragment of its pathway.

reaction | equation | compartment | EC | gene rule | PMID
IR00450: ATP:D-fructose-6-phosphate 1-phosphotransferase | ATP + D-Fructose 6-phosphate → D-Fructose 1,6-bisphosphate + H+ + ADP | cytosol | - | MPN302 | -
RR00690: D-Fructose-1,6-bisphosphate D-glyceraldehyde-3-phosphate-lyase | D-Fructose 1,6-bisphosphate ⇌ D-Glyceraldehyde 3-phosphate + Dihydroxyacetone phosphate | cytosol | - | MPN025 | -

Genes: MPN025, MPN302